A KEGG ortholog group

Reactions catalysed
NAD+ + Histone N6-acetyl-L-lysine + H2O <=> Nicotinamide + Histone-L-lysine + O-Acetyl-ADP-ribose + H+ (R10633)
NAD+ + Protein N6-acetyl-L-lysine + H2O <=> Nicotinamide + Protein lysine + O-Acetyl-ADP-ribose + H+ (R10634)

Pathways
Nicotinate and nicotinamide metabolism (map00760)
Metabolic pathways (map01100)

Functional classification
KEGG Orthology (KO) > Brite Hierarchies > Protein families: genetic information processing > Chromosome and associated proteins
Enzymes > 2. Transferases > 2.3  Acyltransferases > 2.3.1  Transferring groups other than aminoacyl groups > 2.3.1.286  protein acetyllysine N-acetyltransferase
Chromosome and associated proteins > Eukaryotic type > Histone modification proteins > HDACs (histone deacetylases) > SIRTs (sirtuins, class III HDACs)

Name of this ortholog: NAD-dependent protein deacetylase sirtuin 2
KEGG ortholog K11412
Symbol: SIRT2, SIR2L2
EC: 2.3.1.286

Genes in model organisms
Homo sapiens (human): SIRT2
Mus musculus (house mouse): Sirt2
Drosophila melanogaster (fruit fly): Sirt2
Rattus norvegicus (rat): Sirt2
Danio rerio (zebrafish): sirt2

Cross-references
GO: 0034979

References
Beirowski B et al. Sir-two-homolog 2 (Sirt2) modulates peripheral myelination through polarity protein Par-3/atypical protein kinase C (aPKC) signaling. Proc Natl Acad Sci U S A 108:E952-61 (2011) doi:10.1073/pnas.1104969108
North BJ et al. The human Sir2 ortholog, SIRT2, is an NAD+-dependent tubulin deacetylase. Mol Cell 11:437-44 (2003) doi:10.1016/S1097-2765(03)00038-8
